Category: class f
Organism: Homo sapiens
Source: Surfaceome, functional category of intercellular communication
Parent category: receptor

Members (5):
1. MEGF10, MEGF11, PEAR1, SCARF1, SCARF2